Pathway: 7-cyano-7-deazaguanine biosynthesis
Organism: Brucella suis biovar 1 (strain 1330)

Class: Purine metabolism

Member: 7-cyano-7-deazaguanine synthase, gene queC (BR1972), UniProt Q8FYB3, EC 6.3.4.20
  7-carboxy-7-carbaguanine + NH4(+) + 2 ATP => 7-cyano-7-carbaguanine + 2 AMP + 2 diphosphate + 2 H(+) [RHEA:27982]
  7-carboxy-7-carbaguanine + ATP + H(+) => 7-carboxyadenylyl-7-carbaguanine + diphosphate [RHEA:85175]
  7-carboxyadenylyl-7-carbaguanine + NH4(+) => 7-amido-7-carbaguanine + AMP + 2 H(+) [RHEA:85179]
  7-amido-7-carbaguanine + ATP => 7-iminomethyladenylyl-7-carbaguanine + diphosphate [RHEA:85183]
  7-iminomethyladenylyl-7-carbaguanine => 7-cyano-7-carbaguanine + AMP + H(+) [RHEA:85187]
  Cofactors: Zn(2+)
  Evidence for the pathway: by sequence model
